SCIO-469
Homo sapiens, Comparative Toxicogenomics Database, MeSH C499748

SCIO-469 results in decreased expression of protein:
- BCL2L1 (PMID 16617327)

SCIO-469 results in decreased phosphorylation of protein:
- MAPK14 (PMID 16617327)

SCIO-469 results in decreased activity of protein:
- MAPKAPK2 (PMID 16617327)

Interactions in context:
- SCIO-469 inhibits the reaction [27-hydroxycholesterol results in increased expression of ACTA2 protein] (PMID 33131013)
- SCIO-469 promotes the reaction [Bortezomib results in decreased expression of BCL2L1 protein] (PMID 16617327)
- SCIO-469 promotes the reaction [Bortezomib results in increased cleavage of CASP3 protein] (PMID 16617327)
- SCIO-469 promotes the reaction [Bortezomib results in increased cleavage of CASP6 protein] (PMID 16617327)
- SCIO-469 promotes the reaction [Bortezomib results in increased cleavage of CASP7 protein] (PMID 16617327)
- SCIO-469 promotes the reaction [Bortezomib results in increased cleavage of CASP8 protein] (PMID 16617327)
- SCIO-469 promotes the reaction [Bortezomib results in increased cleavage of CASP9 protein] (PMID 16617327)
- SCIO-469 inhibits the reaction [27-hydroxycholesterol results in decreased expression of CDH5 protein] (PMID 33131013)
- SCIO-469 inhibits the reaction [27-hydroxycholesterol inhibits the reaction [CTNNB1 protein binds to GSK3B protein]] (PMID 33131013)
- SCIO-469 inhibits the reaction [27-hydroxycholesterol inhibits the reaction [YWHAH protein binds to CTNNB1 protein]] (PMID 33131013)
- SCIO-469 inhibits the reaction [27-hydroxycholesterol results in increased expression of and results in increased activity of CTNNB1 protein] (PMID 33131013)
- SCIO-469 inhibits the reaction [27-hydroxycholesterol inhibits the reaction [YWHAH protein binds to GSK3B protein]] (PMID 33131013)
- SCIO-469 inhibits the reaction [27-hydroxycholesterol results in increased phosphorylation of GSK3B protein] (PMID 33131013)
- SCIO-469 promotes the reaction [Arsenic Trioxide results in increased phosphorylation of and results in increased activity of MAPK8 protein] (PMID 16818652)
- SCIO-469 promotes the reaction [Arsenic Trioxide results in increased phosphorylation of and results in increased activity of MAPK9 protein] (PMID 16818652)
- [Bortezomib co-treated with SCIO-469] results in decreased expression of MCL1 protein (PMID 16617327)
- [Bortezomib co-treated with SCIO-469] results in decreased expression of MCL1 protein modified form (PMID 16617327)
- SCIO-469 promotes the reaction [Bortezomib results in increased cleavage of MCL1 protein] (PMID 16617327)
- SCIO-469 promotes the reaction [Bortezomib results in increased cleavage of PARP1 protein] (PMID 16617327)
- SCIO-469 promotes the reaction [Bortezomib results in increased expression of TP53 protein] (PMID 16617327)
- SCIO-469 inhibits the reaction [27-hydroxycholesterol results in increased expression of VIM protein] (PMID 33131013)

Effects on cell and tissue processes:
- SCIO-469 promotes the reaction [Arsenic Trioxide results in increased apoptotic process], in Bone Marrow, Cell Line, Tumor (PMID 16818652)
- SCIO-469 promotes the reaction [benzyloxycarbonylleucyl-leucyl-leucine aldehyde results in increased apoptotic process], in Blood, Cell Line, Tumor (PMID 16617327)
- SCIO-469 promotes the reaction [Bortezomib results in increased apoptotic process], in Blood, Cell Line, Tumor (PMID 16617327)
- SCIO-469 promotes the reaction [Arsenic Trioxide results in increased cell differentiation], in Bone Marrow, Myeloid Cells, Cell Line, Tumor (PMID 16818652)
- SCIO-469 inhibits the reaction [27-hydroxycholesterol results in increased cell migration], in MCF-7 Cells (PMID 33131013)
- SCIO-469 inhibits the reaction [27-hydroxycholesterol results in increased cell migration], in Breast, Cell Line, Tumor (PMID 33131013)
- SCIO-469 promotes the reaction [benzyloxycarbonylleucyl-leucyl-leucine aldehyde results in decreased cell population proliferation], in Blood, Cell Line, Tumor (PMID 16617327)
- SCIO-469 promotes the reaction [Arsenic Trioxide results in decreased regulation of mitochondrial membrane potential], in Bone Marrow, Myeloid Cells, Cell Line, Tumor (PMID 16818652)
